MNXR193455: reaction in the MetaNetX namespace

Reaction: 4alpha-carboxy-5alpha-cholesta-7,24-dien-3beta-ol + 6 an oxidized b-type cytochrome + 4 H2O = 6 a reduced b-type cytochrome + 3 O2 + 4alpha-methyl-5alpha-cholesta-7,24-dien-3beta-ol
Not balanced or not checked.
Compounds:
- 4alpha-carboxy-5alpha-cholesta-7,24-dien-3beta-ol (MNXM10247; metacycM:CPD-12928), C28H43O3, charge -1, SMILES CC(C)=CCC[C@@H](C)[C@H]1CC[C@H]2C3=CC[C@H]4[C@H](C(=O)[O-])[C@@H](O)CC[C@]4(C)[C@H]3CC[C@]12C
- an oxidized b-type cytochrome (MNXM726594; metacycM:Cytochromes-B-Oxidized), C34H30FeN4O4*, charge -1, SMILES [*][Fe-]123N4C5=CC6=[N+]1C(=CC1=C(C=C)C(C)=C(C=C7C(C)=C(CCC(=O)[O-])C(=[N+]72)C=C4C(CCC(=O)[O-])=C5C)N13)C(C)=C6C=C
- H2O (WATER; mnx:WATER), H2O, charge 0, SMILES [H]O[H]
- a reduced b-type cytochrome (MNXM726611; metacycM:Cytochromes-B-Reduced), C34H30FeN4O4*, charge -2, SMILES [*][Fe-2]123N4C5=CC6=[N+]1C(=CC1=C(C=C)C(C)=C(C=C7C(C)=C(CCC(=O)[O-])C(=[N+]72)C=C4C(CCC(=O)[O-])=C5C)N13)C(C)=C6C=C
- O2 (MNXM735438; chebi:15379), O2, charge 0, SMILES O=O
- 4alpha-methyl-5alpha-cholesta-7,24-dien-3beta-ol (MNXM8154; metacycM:CPD-12860), C28H46O, charge 0, SMILES CC(C)=CCC[C@@H](C)[C@H]1CC[C@H]2C3=CC[C@H]4[C@H](C)[C@@H](O)CC[C@]4(C)[C@H]3CC[C@]12C
EC numbers: 1.14.18.M9

The same reaction in each source database:
- MetaCyc RXN-21836: 4alpha-methyl-5alpha-cholesta-7,24-dien-3beta-ol + 6 a ferrocytochrome b5 + 3 dioxygen + 5 H+ => 4alpha-carboxy-5alpha-cholesta-7,24-dien-3beta-ol + 6 a ferricytochrome b5 + 4 H2O
